Chemical induced Fanconi syndrome
Key event 1564, AOP-Wiki

Level of organisation: Individual
Upstream events: Decreased proximal tubular vectorial transport

Part of:
- Inhibition of complex I of the electron transport chain leading to chemical induced Fanconi syndrome (AOP 276, as adverse outcome)

How it works:
Fanconi syndrome (FS) is characterized by a lack of reabsorption at the proximal tubule that can have genetic or non-genetic origins. As the proximal tubule is the place of extensive reabsorption from the glomerular filtrate in the nephron, this lack of transport results in dramatic consequences for electrolyte homeostasis. In particular, high levels of glucose, amino acids, bicarbonate, and phosphate are excreted instead of returning to the circulation.

How it is measured or detected:
The main features of FS are detected in the urine:
hyperphosphaturea, glycosurea and proteinurea are typical clinical features of FS, together with polyuria.
The lack in reabsorption of bicarbonate results in renal tubular acidosis, characterised by polyurea, hypokalemia and hyperchloremia.
Effects on bone mineralisation (adults) and development (children) is another characteristic of FS. The lack of reabsorption of phosphate leads to bone disorders (hypophosphatemic rickets in children and bone demineralisation in adults).
Association studies have linked several pharmacological drugs with the induction of non-congenital forms of FS (Hall, Bass, and Unwin 2014).
At the tissue level, a marked effect of these chemicals is the induction of mitochondrial cytopathy (swollen and dysmorphic mitochondria without cristae) (Herlitz et al. 2010).

References:
Hall, A. M., P. Bass, and R. J. Unwin. 2014. “Drug-Induced Renal Fanconi Syndrome.” Qjm 107(4):261–69.
Herlitz, Leal C. et al. 2010. “Tenofovir Nephrotoxicity: Acute Tubular Necrosis with Distinctive Clinical, Pathological, and Mitochondrial Abnormalities.” Kidney International 78(11):1171–77. Retrieved (http://dx.doi.org/10.1038/ki.2010.318).